# Fabomotizole (INN)
KEGG drug D10561

[Properties]
- Formula: C15H21N3O2S
- Exact mass: 307.1354
- Mol weight: 307.41

[Efficacy]
- Antianxiety

[Classification]
- Anatomical Therapeutic Chemical (ATC) classification > N NERVOUS SYSTEM > N05 PSYCHOLEPTICS > N05B ANXIOLYTICS > N05BX Other anxiolytics > N05BX04 Fabomotizole

[Comment]
- ATC code: N05BX04

[Cross-references]
- CAS: 173352-21-1
- PubChem: 254741523
